Organism: Homo sapiens

Ligands in cell-cell communication lists:
1. Progesterone: listed by MetaLinksDB; metabolite inhibition; score 700

Receptor: KCNA5
Protein name: Potassium voltage-gated channel subfamily A member 5